Text mining of the figure suggests these Homo sapiens genes: CX3CR1, EGF, EGFR, STAT3, SOX17, TIMP2, TIMP1, MMP2, MMP9, SOD2, IL6, LIFR, LIF, BMP2

Caption: Summary of the results and the proposed mechanisms of action of the examined proteins and signaling pathways in HEC-1A cells. Macrophage-derived factors increase the fractalkine, IL-6, LIF, and TGFβ secretion of HEC-1A endometrial cells, activating the MAPK signaling pathway. Moreover, the treatment of HEC-1A cells with the conditioned medium of the activated THP-1 cells elevated the production of the EGF, which can contribute to MAPK activation and proliferation. The MAPK pathway regulates the MMP2 and MMP9 involved in the invasion, which are also under the control of activin, BMP2, and TGFβ-regulated SMAD transcription factors. The MAPK signaling enhances the synthesis of the Nrf2 antioxidant transcription factor, which in turn activates the production of SOD2 and catalase antioxidant enzymes. The FKN/CX3CR1 interaction supports the expression of the pro-inflammatory cytokines
Paper: Activated THP-1 Macrophage-Derived Factors Increase the Cytokine, Fractalkine, and EGF Secretions, the Invasion-Related MMP Production, and Antioxidant Activity of HEC-1A Endometrium Cells. Edina Pandur, et al. Int J Mol Sci. 2024 Sep;25(17). PMC11395051, F7
Pathway figure: The results and the proposed mechanisms of action of the examined proteins and signaling pathways in HEC-1A cells
